Lnclep PMID:29519872
GO-CAM causal activity model. Organism: Mus musculus.
Gene products: Lep, Lnclep

Activities:
1. activity of Lnclep [PMID 29519872]
   is causally upstream of or within gene expression [PMID 29519872]
2. activity of Lnclep [PMID 29519872]
   is causally upstream of or within fat cell differentiation [PMID 29519872]
3. activity of Lnclep [PMID 29519872]
   is causally upstream of or within response to insulin [PMID 29519872]
4. DNA binding, enabled by Lep [PMID 29519872]